Compound: Ptaerochromenol
KEGG compound C09029

Properties:
Formula: C15H14O5
Exact mass: 274.0841
Mol weight: 274.27

Classification:
Lipids > PK  Polyketides > PK13 Aromatic polyketides > PK1311 Benzopyranoids
Phytochemical compounds > Polyketides > Pyrones > Chromones

Cross-references:
CAS: 17398-11-7
PubChem: 11221
ChEBI: 8623
KNApSAcK: C00002441
J-GLOBAL: J14.302B
